TUBA1B: innate immunity interactions
Curated in InnateDB. Organism: Homo sapiens.

- ADRB2 physically associates with TUBA1B (physical association). coimmunoprecipitation, epithelial cell, embryonic kidney cell line, PMID 23798571
- EEB physically associates with TUBA1B (physical association). anti bait coimmunoprecipitation, epithelial cell, prostate gland, PMID 24457600
- RNF2 (RING1B) physically associates with TUBA1B (physical association). coimmunoprecipitation, epithelial cell, prostate gland, PMID 24457600